Pathway figure: Metabolic pathways – (a) Metabolic pathway of phenylalanine; (b) Pathway of urea cycle
Paper: Phenylalanine Hydroxylase Deficiency and Citrin Deficiency in a Chinese Infant. Jun Ye, et al. Chin Med J (Engl). 2015 Nov 5;128(21):2979-2980. PMC4756895, F1
Text mining of the figure suggests these Homo sapiens genes: NAGS, CPS1, OTC, ASL
